Pathway: pyridoxal 5'-phosphate salvage
Organism: Ehrlichia ruminantium (strain Gardel)

Class: Cofactor metabolism

Sub-pathway: pyridoxal 5'-phosphate from pyridoxamine 5'-phosphate
Step 1 of 1: Pyridoxine/pyridoxamine 5'-phosphate oxidase, gene pdxH (ERGA_CDS_01790), UniProt Q5FH81, EC 1.4.3.5
  pyridoxamine 5'-phosphate + O2 + H2O = pyridoxal 5'-phosphate + H2O2 + NH4(+) [RHEA:15817]
  pyridoxine 5'-phosphate + O2 = pyridoxal 5'-phosphate + H2O2 [RHEA:15149]
  Cofactors: FMN
  Evidence for the pathway: by sequence model

Sub-pathway: pyridoxal 5'-phosphate from pyridoxine 5'-phosphate
Step 1 of 1: Pyridoxine/pyridoxamine 5'-phosphate oxidase, gene pdxH (ERGA_CDS_01790), UniProt Q5FH81, EC 1.4.3.5
  pyridoxamine 5'-phosphate + O2 + H2O = pyridoxal 5'-phosphate + H2O2 + NH4(+) [RHEA:15817]
  pyridoxine 5'-phosphate + O2 = pyridoxal 5'-phosphate + H2O2 [RHEA:15149]
  Cofactors: FMN
  Function: Catalyzes the oxidation of either pyridoxine 5'-phosphate (PNP) or pyridoxamine 5'-phosphate (PMP) into pyridoxal 5'-phosphate (PLP).
  Evidence for the pathway: by sequence model
